The CRISPR Effector, an Ion Channel Protein, Cam1 (Cam1) Family (TC 1.A.147)
============================================================

Transporter Classification Database family. Class 1: Channels/Pores; subclass 1.A: α-Type Channels.

The CRISPR Effector, an Ion Channel Protein, Cam1 (Cam1) Family The CRISPR effector Cam1 mediates membrane depolarization for phage defence (Baca et al. 2024). Prokaryotic type III CRISPR-Cas systems provide immunity against viruses and plasmids using CRISPR-associated Rossman fold (CARF) protein effectors. Recognition of transcripts of these invaders with sequences that are complementary to CRISPR RNA guides leads to the production of cyclic oligoadenylate second messengers, which bind CARF domains and trigger the activity of an effector domain. Whereas most effectors degrade host and invader nucleic acids, some are predicted to contain TMSs without an enzymatic function. Whether and how these CARF-TMS fusion proteins facilitate the type III CRISPR-Cas immune response was studied by Baca et al, 2024. They investigated the role of cyclic oligoadenylate-activated membrane protein 1 (Cam1) during type III CRISPR immunity. Structural and biochemical analyses revealed that the CARF domains of a Cam1 dimer bind cyclic tetra-adenylate second messengers. In vivo, Cam1 localizes to the membrane, is predicted to form a tetrameric transmembrane pore, and provides defence against viral infection through the induction of membrane depolarization and growth arrest. These results reveal that CRISPR immunity does not always operate through the degradation of nucleic acids, but is instead mediated via a wider range of cellular responses (Baca et al. 2024).